Cadmium Chloride (part 21 of 32)
Homo sapiens, Comparative Toxicogenomics Database, MeSH D019256

- [Cadmium Chloride results in increased abundance of Cadmium] which results in decreased expression of R3HDM2 mRNA (PMID 35301059)
- 2-bromopalmitate inhibits the reaction [[Cadmium Chloride results in increased abundance of Cadmium] which results in increased palmitoylation of RAB1A protein] (PMID 38195004)
- [Cadmium Chloride results in increased abundance of Cadmium] which results in increased palmitoylation of RAB1A protein (PMID 38195004)
- 2-bromopalmitate inhibits the reaction [[Cadmium Chloride results in increased abundance of Cadmium] which results in increased palmitoylation of RAB2A protein] (PMID 38195004)
- [Cadmium Chloride results in increased abundance of Cadmium] which results in increased palmitoylation of RAB2A protein (PMID 38195004)
- [Cadmium Chloride results in increased abundance of Cadmium] which results in increased expression of RAB32 mRNA (PMID 35301059)
- 2-bromopalmitate inhibits the reaction [[Cadmium Chloride results in increased abundance of Cadmium] which results in increased palmitoylation of RAB3B protein] (PMID 38195004)
- [Cadmium Chloride results in increased abundance of Cadmium] which results in increased palmitoylation of RAB3B protein (PMID 38195004)
- [Cadmium Chloride results in increased abundance of Cadmium] which results in increased expression of RAB5IF mRNA (PMID 35301059)
- [Cadmium Chloride results in increased abundance of Cadmium] which results in decreased expression of RAB6A mRNA (PMID 35301059)
- [Cadmium Chloride results in increased abundance of Cadmium] which results in decreased expression of RAB6B mRNA (PMID 35301059)
- [Cadmium Chloride results in increased abundance of Cadmium] which results in decreased expression of RAB7A mRNA (PMID 35301059)
- [Cadmium Chloride results in increased abundance of Cadmium] which results in decreased expression of RAB7B mRNA (PMID 35301059)
- [Cadmium Chloride results in increased abundance of Cadmium] which results in increased expression of RAB9B mRNA (PMID 35301059)
- [Cadmium Chloride results in increased abundance of Cadmium] which results in decreased expression of RABL2A mRNA (PMID 35301059)
- [Cadmium Chloride results in increased abundance of Cadmium] which results in decreased expression of RABL2B mRNA (PMID 35301059)
- [Cadmium Chloride results in increased abundance of Cadmium] which results in increased expression of RAD21 mRNA (PMID 35301059)
- [Cadmium Chloride results in increased abundance of Cadmium] which results in increased expression of RAD54B mRNA (PMID 35301059)
- [Cadmium Chloride results in increased abundance of Cadmium] which results in increased expression of RALA mRNA (PMID 35301059)
- [Cadmium Chloride results in increased abundance of Cadmium] which results in decreased expression of RALGDS mRNA (PMID 35301059)
- [Cadmium Chloride results in increased abundance of Cadmium] which results in increased expression of RAN mRNA (PMID 35301059)
- Cadmium Chloride results in decreased expression of and results in increased methylation of RANBP2 mRNA (PMID 33830842)
- [Cadmium Chloride results in increased abundance of Cadmium] which results in increased expression of RANBP2 mRNA (PMID 35301059)
- 2-bromopalmitate inhibits the reaction [[Cadmium Chloride results in increased abundance of Cadmium] which results in increased palmitoylation of RANGAP1 protein] (PMID 38195004)
- [Cadmium Chloride results in increased abundance of Cadmium] which results in increased palmitoylation of RANGAP1 protein (PMID 38195004)
- [Cadmium Chloride results in increased abundance of Cadmium] which results in increased expression of RANGRF mRNA (PMID 35301059)
- 2-bromopalmitate inhibits the reaction [[Cadmium Chloride results in increased abundance of Cadmium] which results in increased palmitoylation of RAP1B protein] (PMID 38195004)
- [Cadmium Chloride results in increased abundance of Cadmium] which results in increased palmitoylation of RAP1B protein (PMID 38195004)
- [Cadmium Chloride results in increased abundance of Cadmium] which results in increased expression of RAP2A mRNA (PMID 35301059)
- 2-bromopalmitate inhibits the reaction [[Cadmium Chloride results in increased abundance of Cadmium] which results in increased palmitoylation of RAP2B protein] (PMID 38195004)
- [Cadmium Chloride results in increased abundance of Cadmium] which results in increased palmitoylation of RAP2B protein (PMID 38195004)
- 2-bromopalmitate inhibits the reaction [[Cadmium Chloride results in increased abundance of Cadmium] which results in increased palmitoylation of RAP2C protein] (PMID 38195004)
- [Cadmium Chloride results in increased abundance of Cadmium] which results in increased palmitoylation of RAP2C protein (PMID 38195004)
- [Cadmium Chloride results in increased abundance of Cadmium] which results in decreased expression of RAPGEF4 mRNA (PMID 35301059)
- [Cadmium Chloride results in increased abundance of Cadmium] which results in decreased expression of RAPH1 mRNA (PMID 35301059)
- [Cadmium Chloride results in increased abundance of Cadmium] which results in decreased expression of RARA mRNA (PMID 35301059)
- [Cadmium Chloride results in increased abundance of Cadmium] which results in decreased expression of RARG mRNA (PMID 35301059)
- [Cadmium Chloride results in increased abundance of Cadmium] which results in increased expression of RARRES2 mRNA (PMID 35301059)
- [Cadmium Chloride results in increased abundance of Cadmium] which results in increased expression of RASA1 mRNA (PMID 35301059)
- [Cadmium Chloride results in increased abundance of Cadmium] which results in decreased expression of RASAL1 mRNA (PMID 35301059)
- [Cadmium Chloride results in increased abundance of Cadmium] which results in decreased expression of RASAL2 mRNA (PMID 35301059)
- [Cadmium Chloride results in increased abundance of Cadmium] which results in increased expression of RASL11B mRNA (PMID 35301059)
- Decitabine inhibits the reaction [Cadmium Chloride results in decreased expression of RASSF1 protein] (PMID 17938735)
- Decitabine inhibits the reaction [Cadmium Chloride results in increased methylation of RASSF1 promoter] (PMID 17938735)
- [Cadmium Chloride results in increased abundance of Cadmium] which results in decreased expression of RAVER1 mRNA (PMID 35301059)
- [Cadmium Chloride results in increased abundance of Cadmium] which results in increased expression of RBBP4 mRNA (PMID 35301059)
- [Cadmium Chloride results in increased abundance of Cadmium] which results in decreased expression of RBBP6 mRNA (PMID 35301059)
- [Cadmium Chloride results in increased abundance of Cadmium] which results in decreased expression of RBBP9 mRNA (PMID 35301059)
- [Cadmium Chloride results in increased abundance of Cadmium] which results in decreased expression of RBFOX1 mRNA (PMID 35301059)
- [Cadmium Chloride results in increased abundance of Cadmium] which results in increased expression of RBM12B mRNA (PMID 35301059)
- [Cadmium Chloride results in increased abundance of Cadmium] which results in increased expression of RBM26 mRNA (PMID 35301059)
- [Cadmium Chloride results in increased abundance of Cadmium] which results in increased expression of RBM3 mRNA (PMID 35301059)
- [Cadmium Chloride results in increased abundance of Cadmium] which results in decreased expression of RBM33 mRNA (PMID 35301059)
- 2-bromopalmitate inhibits the reaction [[Cadmium Chloride results in increased abundance of Cadmium] which results in increased palmitoylation of RBM39 protein] (PMID 38195004)
- [Cadmium Chloride results in increased abundance of Cadmium] which results in increased palmitoylation of RBM39 protein (PMID 38195004)
- [Cadmium Chloride results in increased abundance of Cadmium] which results in increased expression of RBM47 mRNA (PMID 35301059)
- [Cadmium Chloride results in increased abundance of Cadmium] which results in increased expression of RBM8A mRNA (PMID 35301059)
- [Cadmium Chloride results in increased abundance of Cadmium] which results in decreased expression of RBMS2 mRNA (PMID 35301059)
- [Cadmium Chloride results in increased abundance of Cadmium] which results in decreased expression of RBP4 mRNA (PMID 36602393)
- [Cadmium Chloride results in increased abundance of Cadmium] which results in increased expression of RBX1 mRNA (PMID 35301059)
- [Cadmium Chloride results in increased abundance of Cadmium] which results in increased expression of RCC2 mRNA (PMID 35301059)
- [Cadmium Chloride results in increased abundance of Cadmium] which results in increased expression of RCE1 mRNA (PMID 35301059)
- [Cadmium Chloride results in increased abundance of Cadmium] which results in increased expression of RCHY1 mRNA (PMID 35301059)
- [Cadmium Chloride results in increased abundance of Cadmium] which results in increased expression of RDH5 mRNA (PMID 35301059)
- [Cadmium Chloride results in increased abundance of Cadmium] which results in decreased expression of REC8 mRNA (PMID 35301059)
- 2-bromopalmitate inhibits the reaction [[Cadmium Chloride results in increased abundance of Cadmium] which results in increased palmitoylation of RECQL protein] (PMID 38195004)
- [Cadmium Chloride results in increased abundance of Cadmium] which results in increased expression of RECQL mRNA (PMID 35301059)
- [Cadmium Chloride results in increased abundance of Cadmium] which results in increased palmitoylation of RECQL protein (PMID 38195004)
- [Cadmium Chloride results in increased abundance of Cadmium] which results in decreased expression of REEP1 mRNA (PMID 35301059)
- [Cadmium Chloride results in increased abundance of Cadmium] which results in increased expression of REEP4 mRNA (PMID 35301059)
- 2-bromopalmitate inhibits the reaction [[Cadmium Chloride results in increased abundance of Cadmium] which results in increased palmitoylation of REEP5 protein] (PMID 38195004)
- [Cadmium Chloride results in increased abundance of Cadmium] which results in increased palmitoylation of REEP5 protein (PMID 38195004)
- Acetylcysteine inhibits the reaction [[Cadmium Chloride results in increased abundance of Cadmium] which results in increased phosphorylation of RELA protein] (PMID 34510229)
- Acetylcysteine inhibits the reaction [Cadmium Chloride results in increased phosphorylation of RELA protein] (PMID 35122928)
- [Cadmium Chloride results in increased abundance of Cadmium] which affects the localization of RELA protein (PMID 32917723)
- [Cadmium Chloride results in increased abundance of Cadmium] which results in decreased expression of RELA mRNA (PMID 35301059)
- [Cadmium Chloride results in increased abundance of Cadmium] which results in increased phosphorylation of RELA protein (PMID 34510229)
- KT 5823 inhibits the reaction [Cadmium Chloride results in increased phosphorylation of RELA protein] (PMID 35122928)
- MitoTEMPO inhibits the reaction [[Cadmium Chloride results in increased abundance of Cadmium] which affects the localization of RELA protein] (PMID 32917723)
- tin protoporphyrin IX inhibits the reaction [Cadmium Chloride results in increased phosphorylation of RELA protein] (PMID 35122928)
- [Cadmium Chloride results in increased abundance of Cadmium] which results in decreased expression of RELN mRNA (PMID 36602393)
- [Cadmium Chloride results in increased abundance of Cadmium] which results in decreased expression of REM2 mRNA (PMID 35301059)
- [Cadmium Chloride results in increased abundance of Cadmium] which results in increased expression of RER1 mRNA (PMID 35301059)
- [sodium arsenite co-treated with Cadmium Chloride co-treated with chromic oxide co-treated with chromous chloride co-treated with lead acetate] results in decreased expression of RET mRNA (PMID 12634122)
- [Cadmium Chloride results in increased abundance of Cadmium] which results in increased expression of RETREG2 mRNA (PMID 35301059)
- [Cadmium Chloride results in increased abundance of Cadmium] which results in increased expression of RETREG3 mRNA (PMID 35301059)
- [Cadmium Chloride results in increased abundance of Cadmium] which results in increased expression of RETSAT mRNA (PMID 35301059)
- [Cadmium Chloride results in increased abundance of Cadmium] which affects the expression of REV1 mRNA (PMID 31390735)
- [Cadmium Chloride results in increased abundance of Cadmium] which results in increased expression of REV3L mRNA (PMID 35301059)
- [Cadmium Chloride results in increased abundance of Cadmium] which results in decreased expression of REXO1L11P mRNA (PMID 35301059)
- [Cadmium Chloride results in increased abundance of Cadmium] which results in increased expression of REXO4 mRNA (PMID 35301059)
- [Cadmium Chloride results in increased abundance of Cadmium] which results in decreased expression of RFX7 mRNA (PMID 35301059)
- [Cadmium Chloride results in increased abundance of Cadmium] which results in increased expression of RGL2 mRNA (PMID 35301059)
- [Cadmium Chloride results in increased abundance of Cadmium] which results in decreased expression of RGMA mRNA (PMID 35301059)
- [Cadmium Chloride results in increased abundance of Cadmium] which results in increased expression of RGPD6 mRNA (PMID 35301059)
- [Cadmium Chloride results in increased abundance of Cadmium] which results in increased expression of RGPD8 mRNA (PMID 35301059)
- [Cadmium Chloride results in increased abundance of Cadmium] which results in increased expression of RGS11 mRNA (PMID 35301059)
- [Cadmium Chloride results in increased abundance of Cadmium] which results in increased expression of RGS16 mRNA (PMID 31738976)
- 2-bromopalmitate inhibits the reaction [[Cadmium Chloride results in increased abundance of Cadmium] which results in increased palmitoylation of RGS19 protein] (PMID 38195004)
- [Cadmium Chloride results in increased abundance of Cadmium] which results in increased palmitoylation of RGS19 protein (PMID 38195004)
- 2-bromopalmitate inhibits the reaction [[Cadmium Chloride results in increased abundance of Cadmium] which results in increased palmitoylation of RGS20 protein] (PMID 38195004)
- [Cadmium Chloride results in increased abundance of Cadmium] which results in increased expression of RGS20 mRNA (PMID 35301059)
- [Cadmium Chloride results in increased abundance of Cadmium] which results in increased palmitoylation of RGS20 protein (PMID 38195004)
- [Cadmium Chloride results in increased abundance of Cadmium] which results in increased expression of RHBDL2 mRNA (PMID 35301059)
- [Cadmium Chloride results in increased abundance of Cadmium] which results in decreased expression of RHCE mRNA (PMID 35301059)
- [Cadmium Chloride results in increased abundance of Cadmium] which results in decreased expression of RHEB mRNA (PMID 35301059)
- Cadmium Chloride promotes the reaction [RHOA protein binds to Guanosine Triphosphate] (PMID 26220685)
- Cadmium Chloride results in increased expression of and results in increased activity of RHOA protein (PMID 26220685)
- [Cadmium Chloride results in increased abundance of Cadmium] which results in decreased expression of RHOD mRNA (PMID 35301059)
- [Cadmium Chloride results in increased abundance of Cadmium] which results in decreased expression of RHOV mRNA (PMID 35301059)
- [Cadmium Chloride results in increased abundance of Cadmium] which results in decreased expression of RIIAD1 mRNA (PMID 35301059)
- [Cadmium Chloride results in increased abundance of Cadmium] which results in decreased expression of RIN3 mRNA (PMID 35301059)
- [Cadmium Chloride results in increased abundance of Cadmium] which results in increased expression of RIOK3 mRNA (PMID 35301059)
- Captopril inhibits the reaction [Cadmium Chloride results in increased expression of RIPK3 protein] (PMID 35844137)
- [Cadmium Chloride results in increased abundance of Cadmium] which results in decreased expression of RIPOR1 mRNA (PMID 35301059)
- [Cadmium Chloride results in increased abundance of Cadmium] which results in increased expression of RIPOR3-AS1 mRNA (PMID 36602393)
- [Cadmium Chloride results in increased abundance of Cadmium] which results in increased expression of RMND5A mRNA (PMID 35301059)
- [Cadmium Chloride results in increased abundance of Cadmium] which results in decreased expression of RNASE3 mRNA (PMID 35301059)
- [Cadmium Chloride results in increased abundance of Cadmium] which results in decreased expression of RNASE6 mRNA (PMID 35301059)
- [Cadmium Chloride results in increased abundance of Cadmium] which results in decreased expression of RNASE9 mRNA (PMID 35301059)
- [Cadmium Chloride results in increased abundance of Cadmium] which results in increased expression of RNASEH2A mRNA (PMID 35301059)
- [Cadmium Chloride results in increased abundance of Cadmium] which results in decreased expression of RNF123 mRNA (PMID 35301059)
- [Cadmium Chloride results in increased abundance of Cadmium] which results in decreased expression of RNF126 mRNA (PMID 35301059)
- [Cadmium Chloride results in increased abundance of Cadmium] which results in decreased expression of RNF167 mRNA (PMID 35301059)
- [Cadmium Chloride results in increased abundance of Cadmium] which results in increased expression of RNF19A mRNA (PMID 35301059)
- [Cadmium Chloride results in increased abundance of Cadmium] which results in decreased expression of RNF212 mRNA (PMID 35301059)
- [Cadmium Chloride results in increased abundance of Cadmium] which results in increased expression of RNF220 mRNA (PMID 35301059)
- [Cadmium Chloride results in increased abundance of Cadmium] which results in decreased expression of RNF38 mRNA (PMID 35301059)
- [Cadmium Chloride results in increased abundance of Cadmium] which results in increased expression of RNF40 mRNA (PMID 35301059)
- [Cadmium Chloride results in increased abundance of Cadmium] which results in decreased expression of RNFT2 mRNA (PMID 35301059)
- [Cadmium Chloride results in increased abundance of Cadmium] which results in increased expression of RNH1 mRNA (PMID 35301059)
- [Cadmium Chloride results in increased abundance of Cadmium] which results in decreased expression of RNLS mRNA (PMID 35301059)
- [Cadmium Chloride results in increased abundance of Cadmium] which results in decreased expression of RORC mRNA (PMID 35301059)
- [Cadmium Chloride results in increased abundance of Cadmium] which results in increased expression of RPA2 mRNA (PMID 35301059)
- [Cadmium Chloride results in increased abundance of Cadmium] which results in decreased expression of RPGRIP1 mRNA (PMID 35301059)
- [Cadmium Chloride results in increased abundance of Cadmium] which results in increased expression of RPL10A mRNA (PMID 35301059)
- 2-bromopalmitate inhibits the reaction [[Cadmium Chloride results in increased abundance of Cadmium] which results in increased palmitoylation of RPL11 protein] (PMID 38195004)
- [Cadmium Chloride results in increased abundance of Cadmium] which results in increased palmitoylation of RPL11 protein (PMID 38195004)
- [Cadmium Chloride results in increased abundance of Cadmium] which results in increased expression of RPL12 mRNA (PMID 35301059)
- 2-bromopalmitate inhibits the reaction [[Cadmium Chloride results in increased abundance of Cadmium] which results in increased palmitoylation of RPL17 protein] (PMID 38195004)
- [Cadmium Chloride results in increased abundance of Cadmium] which results in increased palmitoylation of RPL17 protein (PMID 38195004)
- Cadmium Chloride results in increased expression of and results in increased methylation of RPL19 mRNA (PMID 33830842)
- [Cadmium Chloride results in increased abundance of Cadmium] which results in increased expression of RPL21 mRNA (PMID 35301059)
- [Cadmium Chloride results in increased abundance of Cadmium] which results in increased expression of RPL22L1 mRNA (PMID 35301059)
- [Cadmium Chloride results in increased abundance of Cadmium] which results in increased expression of RPL23 mRNA (PMID 35301059)
- [Cadmium Chloride results in increased abundance of Cadmium] which results in increased expression of RPL24 mRNA (PMID 35301059)
- [Cadmium Chloride results in increased abundance of Cadmium] which results in increased expression of RPL29 mRNA (PMID 35301059)
- 2-bromopalmitate inhibits the reaction [[Cadmium Chloride results in increased abundance of Cadmium] which results in increased palmitoylation of RPL31 protein] (PMID 38195004)
- [Cadmium Chloride results in increased abundance of Cadmium] which results in increased palmitoylation of RPL31 protein (PMID 38195004)
- [Cadmium Chloride results in increased abundance of Cadmium] which results in increased expression of RPL36AL mRNA (PMID 35301059)
- [Cadmium Chloride results in increased abundance of Cadmium] which results in increased expression of RPL37 mRNA (PMID 35301059)
- 2-bromopalmitate inhibits the reaction [[Cadmium Chloride results in increased abundance of Cadmium] which results in increased palmitoylation of RPL39 protein] (PMID 38195004)
- [Cadmium Chloride results in increased abundance of Cadmium] which results in increased palmitoylation of RPL39 protein (PMID 38195004)
- [Cadmium Chloride results in increased abundance of Cadmium] which results in increased expression of RPL39L mRNA (PMID 35301059)
- Cadmium Chloride results in decreased expression of and results in increased methylation of RPL4 mRNA (PMID 33830842)
- [Cadmium Chloride results in increased abundance of Cadmium] which results in increased expression of RPL5 mRNA (PMID 35301059)
- [Cadmium Chloride results in increased abundance of Cadmium] which results in increased expression of RPL7 mRNA (PMID 35301059)
- [Cadmium Chloride results in increased abundance of Cadmium] which results in increased expression of RPL7A mRNA (PMID 35301059)
- [Cadmium Chloride results in increased abundance of Cadmium] which results in increased expression of RPL7L1 mRNA (PMID 35301059)
- [Cadmium Chloride results in increased abundance of Cadmium] which results in increased expression of RPL9 mRNA (PMID 35301059)
- [Cadmium Chloride results in increased abundance of Cadmium] which results in increased expression of RPL9P7 mRNA (PMID 35301059)
- 2-bromopalmitate inhibits the reaction [[Cadmium Chloride results in increased abundance of Cadmium] which results in increased palmitoylation of RPLP0 protein] (PMID 38195004)
- [Cadmium Chloride results in increased abundance of Cadmium] which results in increased expression of RPLP0 protein (PMID 33040242)
- [Cadmium Chloride results in increased abundance of Cadmium] which results in increased palmitoylation of RPLP0 protein (PMID 38195004)
- 2-bromopalmitate inhibits the reaction [[Cadmium Chloride results in increased abundance of Cadmium] which results in increased palmitoylation of RPN1 protein] (PMID 38195004)
- [Cadmium Chloride results in increased abundance of Cadmium] which results in increased palmitoylation of RPN1 protein (PMID 38195004)
- [Cadmium Chloride results in increased abundance of Cadmium] which results in increased expression of RPP14 mRNA (PMID 35301059)
- [Cadmium Chloride results in increased abundance of Cadmium] which results in increased expression of RPRD1B mRNA (PMID 35301059)
- [Cadmium Chloride results in increased abundance of Cadmium] which results in decreased expression of RPRD2 mRNA (PMID 35301059)
- 2-bromopalmitate inhibits the reaction [[Cadmium Chloride results in increased abundance of Cadmium] which results in increased palmitoylation of RPS13 protein] (PMID 38195004)
- [Cadmium Chloride results in increased abundance of Cadmium] which results in increased expression of RPS13 mRNA (PMID 35301059)
- [Cadmium Chloride results in increased abundance of Cadmium] which results in increased palmitoylation of RPS13 protein (PMID 38195004)
- 2-bromopalmitate inhibits the reaction [[Cadmium Chloride results in increased abundance of Cadmium] which results in increased palmitoylation of RPS27L protein] (PMID 38195004)
- [Cadmium Chloride results in increased abundance of Cadmium] which results in increased expression of RPS27L mRNA (PMID 35301059)
- [Cadmium Chloride results in increased abundance of Cadmium] which results in increased palmitoylation of RPS27L protein (PMID 38195004)
- [Cadmium Chloride results in increased abundance of Cadmium] which results in increased expression of RPS3A mRNA (PMID 35301059)
- 2-bromopalmitate inhibits the reaction [[Cadmium Chloride results in increased abundance of Cadmium] which results in increased palmitoylation of RPS5 protein] (PMID 38195004)
- [Cadmium Chloride results in increased abundance of Cadmium] which results in increased palmitoylation of RPS5 protein (PMID 38195004)
- [Cadmium Chloride co-treated with TGFB1 protein] results in increased phosphorylation of RPS6 protein (PMID 28342888)
- [Cadmium Chloride results in increased abundance of Cadmium] which results in increased expression of RPS6 mRNA (PMID 35301059)
- [Cadmium Chloride results in increased abundance of Cadmium] which results in increased expression of RPS6KA2 mRNA (PMID 35301059)
- 2-(4-morpholinyl)-8-phenyl-4H-1-benzopyran-4-one inhibits the reaction [Cadmium Chloride results in increased phosphorylation of and results in increased activity of RPS6KB1 protein] (PMID 21984483)
- 4,6-dimorpholino-N-(4-nitrophenyl)-1,3,5-triazin-2-amine inhibits the reaction [Cadmium Chloride results in decreased phosphorylation of RPS6KB1 protein] (PMID 34619931)
- Cadmium Chloride results in increased phosphorylation of and results in increased activity of RPS6KB1 protein (PMID 21984483)
- diphenyleneiodonium inhibits the reaction [Cadmium Chloride results in increased phosphorylation of and results in increased activity of RPS6KB1 protein] (PMID 21984483)
- MK 2206 affects the reaction [Cadmium Chloride results in increased phosphorylation of RPS6KB1 protein] (PMID 28302721)
- picropodophyllin inhibits the reaction [Cadmium Chloride results in increased phosphorylation of RPS6KB1 protein] (PMID 28302721)
- Sirolimus inhibits the reaction [Cadmium Chloride results in increased phosphorylation of and results in increased activity of RPS6KB1 protein] (PMID 21984483)
- Sirolimus inhibits the reaction [Cadmium Chloride results in increased phosphorylation of RPS6KB1 protein] (PMID 28302721)
- U 0126 affects the reaction [Cadmium Chloride results in increased phosphorylation of RPS6KB1 protein] (PMID 28302721)
- U 0126 inhibits the reaction [Cadmium Chloride results in increased phosphorylation of and results in increased activity of RPS6KB1 protein] (PMID 21984483)
- 2-bromopalmitate inhibits the reaction [[Cadmium Chloride results in increased abundance of Cadmium] which results in increased palmitoylation of RPS7 protein] (PMID 38195004)
- [Cadmium Chloride results in increased abundance of Cadmium] which results in increased palmitoylation of RPS7 protein (PMID 38195004)
- [Cadmium Chloride results in increased abundance of Cadmium] which results in increased expression of RPS9 mRNA (PMID 35301059)
- 2-bromopalmitate inhibits the reaction [[Cadmium Chloride results in increased abundance of Cadmium] which results in increased palmitoylation of RPSA protein] (PMID 38195004)
- [Cadmium Chloride results in increased abundance of Cadmium] which results in decreased expression of RPSA protein (PMID 33040242)
- [Cadmium Chloride results in increased abundance of Cadmium] which results in increased expression of RPSA mRNA (PMID 35301059)
- [Cadmium Chloride results in increased abundance of Cadmium] which results in increased palmitoylation of RPSA protein (PMID 38195004)
- [Cadmium Chloride results in increased abundance of Cadmium] which results in increased expression of RPSA2 mRNA (PMID 35301059)
- [Cadmium Chloride results in increased abundance of Cadmium] which results in increased expression of RPUSD4 mRNA (PMID 35301059)
- [Cadmium Chloride results in increased abundance of Cadmium] which results in increased expression of RRAD mRNA (PMID 31738976)
- [Cadmium Chloride results in increased abundance of Cadmium] which results in increased expression of RRAGB mRNA (PMID 35301059)
- 2-bromopalmitate inhibits the reaction [[Cadmium Chloride results in increased abundance of Cadmium] which results in increased palmitoylation of RRM1 protein] (PMID 38195004)
- [Cadmium Chloride results in increased abundance of Cadmium] which results in increased palmitoylation of RRM1 protein (PMID 38195004)
- [Cadmium Chloride results in increased abundance of Cadmium] which results in increased expression of RRM2B mRNA (PMID 35301059)
- Cadmium Chloride results in decreased expression of and results in increased methylation of RRN3 mRNA (PMID 33830842)
- [Cadmium Chloride results in increased abundance of Cadmium] which results in increased expression of RRN3 mRNA (PMID 35301059)
- [Cadmium Chloride results in increased abundance of Cadmium] which results in decreased expression of RSPO1 mRNA (PMID 35301059)
- Cadmium Chloride results in decreased expression of and results in decreased methylation of RSRC2 mRNA (PMID 33830842)
- [Cadmium Chloride results in increased abundance of Cadmium] which results in increased expression of RSRP1 mRNA (PMID 35301059)
- [Cadmium Chloride results in increased abundance of Cadmium] which results in increased expression of RTCB mRNA (PMID 35301059)
